HSP26 (SGD:S000000276)
GO-CAM causal activity model. Organism: Saccharomyces cerevisiae S288C.

Annotated activities:
- HSP26 has mRNA binding [direct assay: PMID 20844764]
- HSP26 acts in cellular response to heat [direct assay: PMID 10581247]
- HSP26 acts in protein folding [direct assay: PMID 10581247]
- HSP26 has obsolete unfolded protein binding [direct assay: PMID 10581247]
Other statements:
- HSP26 (located in cytoplasm) [high throughput direct assay: PMID 11914276]
- HSP26 (located in cytoplasmic stress granule) [direct assay: PMID 24291094]
- HSP26 (located in cytoplasmic stress granule) [high throughput direct assay: PMID 26777405]
- HSP26 (located in mitochondrion) [high throughput direct assay: PMID 24769239]
- HSP26 (located in nucleus) [direct assay: PMID 2645298]